ModelSEED model template for mycobacteria. Each reaction is followed by the functional roles that bring it into a model.

H2O + 3-phosphoadenylylsulfate <=> Phosphate + APS (rxn00360; conditional)
ADP + Sulfate + H+ <=> Phosphate + APS (rxn00380; conditional)
H2O + Homocysteine <=> NH3 + H+ + 2-Oxobutyrate + H2S (rxn00949; conditional)
H+ + 2 Cytochrome c3+ + H2S => S + 2 Cytochrome c2+ (rxn16341; gapfilling)
H2O + O2 + S <=> H+ + Sulfite (rxn00565; conditional)
  requires: sulfur dioxygenase (EC 1.13.11.18)
H2O + Sulfite + 2 Cytochrome c3+ <=> Sulfate + H+ + 2 Cytochrome c2+ (rxn00378; conditional)
H2O + Trithionate <=> Sulfate + H+ + H2S2O3 (rxn01415; conditional)
  requires: trithionate hydrolase (EC 3.12.1.1)
HCN + H2S2O3 <=> H+ + Sulfite + Thiocyanate (rxn01416; conditional)
  requires: Thiosulfate sulfurtransferase GlpE (EC 2.8.1.1)
H2O + O2 + Sulfite <=> H2O2 + Sulfate + H+ (rxn00383; conditional)
3-phosphoadenylylsulfate + trdrd => Adenosine 3-5-bisphosphate + H+ + Sulfite + trdox (rxn05239; conditional)
  requires: Adenylyl-sulfate reductase [thioredoxin] (EC 1.8.4.10) AND Phosphoadenylyl-sulfate reductase [thioredoxin] (EC 1.8.4.8)
3 H2O + 3 NADP + H2S <=> 3 NADPH + 3 H+ + Sulfite (rxn00623; conditional)
  requires: Sulfite reductase [NADPH] flavoprotein alpha-component (EC 1.8.1.2) AND Sulfite reductase [NADPH] hemoprotein beta-component (EC 1.8.1.2)
MTTL + CoM <=> H+ + H2S + Methyl CoM (rxn16843; gapfilling)
O2 + FMNH2 + Alkanesulfonate <=> H2O + FMN + Sulfite + RCHO (rxn07204; conditional)
AMP + H+ + Sulfite + Oxidized glutathione <=> 2 GSH + APS (rxn03983; conditional)
H2O + APS <=> AMP + Sulfate + 2 H+ (rxn00381; conditional)
O2 + FMNH2 + methanesulfonate => H2O + FMN + Formaldehyde + Sulfite (rxn08468; conditional)
  requires: Alkanesulfonate monooxygenase (EC 1.14.14.5)
3 NADH + 3 H+ + Sulfite => 3 H2O + 3 NAD + H2S (rxn30524; gapfilling)
NADH + O2 + H+ + methanesulfonate => H2O + NAD + Formaldehyde + Sulfite (rxn16355; gapfilling)
H+ + 5-Methyltetrahydrofolate + 3-Methylthiopropionate <=> Tetrahydrofolate + DMSP (rxn25795; gapfilling)
DMSP <=> H+ + Acrylate + Methyl sulfide (rxn01876; conditional)
  requires: dimethylpropiothetin dethiomethylase (EC 4.4.1.3)
H2O + Methyl sulfide + 2 Ferricytochrome c2 <=> 2 H+ + DMSO + 2 Ferrocytochrome c2 (rxn16342; gapfilling)
H2O + NAD + DMSO <=> NADH + H+ + Dimethyl sulfone (rxn16340; gapfilling)
H2O + O2 + MTTL <=> H2O2 + Formaldehyde + H+ + H2S (rxn01350; conditional)
2 H2S2O3 + Decylubiquinone <=> Tetrathionate + Decylubiquinol (rxn04961; conditional)
4 H2O + O2 + 4 S <=> 4 H+ + 2 Sulfite + 2 H2S (rxn05093; conditional)
  requires: sulfur oxygenase/reductase (EC 1.13.11.55)
H2S2O3 + DTE <=> H+ + Sulfite + H2S + Oxidized dithioerythritol (rxn11645; conditional)
  requires: thiosulfate---dithiol sulfurtransferase (EC 2.8.1.5)
APS + FADH2 => FAD + AMP + H+ + Sulfite (rxn11934; conditional)
  requires: (Adenylylsulfate reductase alpha-subunit (EC 1.8.99.2) AND Adenylylsulfate reductase beta-subunit (EC 1.8.99.2)) OR adenylyl-sulfate reductase (EC 1.8.99.2)
H2O + Methyl sulfide + mql7 <=> DMSO + Menaquinol (rxn16343; gapfilling)
NADH + O2 + H+ + Methyl sulfide => H2O + NAD + Formaldehyde + MTTL (rxn16628; gapfilling)

The pathway above is Sulfur metabolism.